Proposed simplified signaling pathway elucidating the mechanism underlying the amelioration of steatosis induced by Exendin-4
Exploring the Putative Involvement of MALAT1 in Mediating the Beneficial Effect of Exendin-4 on Oleic Acid-Induced Lipid Accumulation in HepG2 Cells. Olfa Khalifa, et al. Biomedicines. 2025 Feb;13(2). PMC11853215, F7

Proposed simplified signaling pathway elucidating the mechanism underlying the amelioration of steatosis induced by Exendin-4. At rest, when the levels of extracellular circulating FFAs are low, the uptake of these FFAs is low and the expression of MALAT1 and many lipid metabolism genes is downregulated. Following stimulation with OA, mimicking an increase in extracellular FFA levels, the expression of MALAT1 leads to the modulation of the expression of several genes, including SREBP-1, SCD1, FAS, ACC, DGAT1, DGTA2, MTTP, and NR1H2. In the presence of Ex-4 treatment, a downregulation of MALAT1 is associated with reversal of the modulations of numerous genes induced by OA, leading to a reduction in steatosis. Predictive upstream and downstream targets are highlighted. Upward and downward arrows indicate upregulation and downregulation, respectively

Possible Homo sapiens genes, matched automatically to the figure's text: GLP1R, FAS, NR1H2, MTTP, ACADL, AN, FOXM1, MALAT1, CDH1, CDK1, CXCR4, ZEB1
